MNXR162306: reaction in the MetaNetX namespace

Reaction: 3-Phosphonopyruvate (MNXM1093506) = phosphoenolpyruvate (MNXM73)
Not balanced or not checked.
Compounds:
- 3-Phosphonopyruvate (MNXM1093506; biggM:p3pyr)
- phosphoenolpyruvate (MNXM73; chebi:58702), C3H2O6P, charge -3, SMILES C=C(OP(=O)([O-])[O-])C(=O)[O-]

The same reaction in each source database:
- BiGG PPPM: 3-Phosphonopyruvate = 3 H+ + Phosphoenolpyruvate
